1-phosphatidyl-1D-myo-inositol 3,4-bisphosphate 3-phosphohydrolase
KEGG reaction R06875

Equation
1-Phosphatidyl-1D-myo-inositol 3,4-bisphosphate + H2O <=> 1-Phosphatidyl-1D-myo-inositol 4-phosphate + Orthophosphate

Compounds
H2O (C00001, H2O)
Orthophosphate (C00009, H3PO4)
1-Phosphatidyl-1D-myo-inositol 4-phosphate (C01277, C11H18O16P2R2)
1-Phosphatidyl-1D-myo-inositol 3,4-bisphosphate (C11554, C11H19O19P3R2)

Substrate-product pairs
1-Phosphatidyl-1D-myo-inositol 4-phosphate / 1-Phosphatidyl-1D-myo-inositol 3,4-bisphosphate (RC00078)

Enzymes
phosphatidylinositol-3-phosphatase (EC 3.1.3.64)

Orthologs
myotubularin (MTM1, K01108): human MTM1
